Organism: Cereibacter sphaeroides (strain ATCC 17029 / ATH 2.4.9) (Rhodobacter sphaeroides)

Sub-pathway: (S)-tetrahydrodipicolinate from L-aspartate
Step 4 of 4: 4-hydroxy-tetrahydrodipicolinate reductase, gene dapB (Rsph17029_2767), UniProt A3PNF3, EC 1.17.1.8
  (S)-2,3,4,5-tetrahydrodipicolinate + NAD(+) + H2O = (2S,4S)-4-hydroxy-2,3,4,5-tetrahydrodipicolinate + NADH + H(+) [RHEA:35323]
  (S)-2,3,4,5-tetrahydrodipicolinate + NADP(+) + H2O = (2S,4S)-4-hydroxy-2,3,4,5-tetrahydrodipicolinate + NADPH + H(+) [RHEA:35331]
  Location: Cytoplasm
  Function: Catalyzes the conversion of 4-hydroxy-tetrahydrodipicolinate (HTPA) to tetrahydrodipicolinate.
  Evidence for the pathway: by sequence model

Sub-pathway: LL-2,6-diaminopimelate from (S)-tetrahydrodipicolinate (succinylase route)
Step 1 of 3: 2,3,4,5-tetrahydropyridine-2,6-dicarboxylate N-succinyltransferase, gene dapD (Rsph17029_2792), UniProt A3PNH8, EC 2.3.1.117
  (S)-2,3,4,5-tetrahydrodipicolinate + succinyl-CoA + H2O = (S)-2-succinylamino-6-oxoheptanedioate + CoA [RHEA:17325]
  Location: Cytoplasm
  Evidence for the pathway: by sequence model
Step 3 of 3: Succinyl-diaminopimelate desuccinylase, gene dapE (Rsph17029_2789), UniProt A3PNH5, EC 3.5.1.18
  N-succinyl-(2S,6S)-2,6-diaminopimelate + H2O = (2S,6S)-2,6-diaminopimelate + succinate [RHEA:22608]
  Cofactors: Zn(2+), Co(2+)
  Function: Catalyzes the hydrolysis of N-succinyl-L,L-diaminopimelic acid (SDAP), forming succinate and LL-2,6-diaminopimelate (DAP), an intermediate involved in the bacterial biosynthesis of lysine and meso-diaminopimelic acid, an essential component of bacterial cell walls.
  Evidence for the pathway: by sequence model

Pathway: L-lysine biosynthesis via DAP pathway (amino-acid biosynthesis) in Cereibacter sphaeroides (strain ATCC 17029 / ATH 2.4.9) (Rhodobacter sphaeroides).
